Organism: Pseudomonas syringae pv. syringae

Sub-pathway: glutathione from L-cysteine and L-glutamate
Step 1 of 2: Glutamate--cysteine ligase, gene gshA, UniProt P61379, EC 6.3.2.2
  L-cysteine + L-glutamate + ATP = gamma-L-glutamyl-L-cysteine + ADP + phosphate + H(+) [RHEA:13285]
  Evidence for the pathway: by sequence model

Pathway: glutathione biosynthesis (sulfur metabolism) in Pseudomonas syringae pv. syringae.
